Koduru2022 - Lactococcus lactis subsp. cremoris MG1363 (BioModels MODEL2210190011): Heterolactic fermentation
Organism: Lactococcus lactis
8 reactions and 11 genes.

reaction | equation | compartment | EC | gene rule | PMID
acetate kinase | Acetate + ATP <-> Acetyl_phosphate + ADP | cytosol | 2.7.2.1 | COBRAProtein19 or COBRAProtein20 | -
succinate dehydrogenase (menaquinone 7) | Fumarate + Menaquinol_7 -> Menaquinone_7 + Succinate | cytosol | 1.3.5.1 | COBRAProtein224 | -
glucose 6 phosphate dehydrogenase | D Glucose 6 phosphate + NADP+ <-> 6 phospho D glucono 1 5 lactone + H + Nicotinamide adenine dinucleotide phosphate reduced | cytosol | 1.1.1.49 | COBRAProtein239 | -
6 phosphogluconolactonase | 6 phospho D glucono 1 5 lactone + H2O -> 6 Phospho D gluconate + H | cytosol | 3.1.1.31 | COBRAProtein430 or COBRAProtein429 | -
phosphogluconate dehydrogenase | 6 Phospho D gluconate + NADP+ -> CO2 + Nicotinamide adenine dinucleotide phosphate reduced + D-Ribulose 5-phosphate | cytosol | 1.1.1.44 | COBRAProtein417 or COBRAProtein416 | -
ribulose 5 phosphate 3 epimerase | D-Ribulose 5-phosphate <-> D-Xylulose 5-phosphate | cytosol | 5.1.3.1 | COBRAProtein500 or COBRAProtein501 | -
beta-D-Glucose-6-phosphate:NADP+ 1-oxoreductase | beta-D-glucose 6-phosphate + NADP+ -> 6 phospho D glucono 1 5 lactone + H + Nicotinamide adenine dinucleotide phosphate reduced | cytosol | 1.1.1.49 | COBRAProtein239 | - Closed in the default model.
malolactic enzyme | H + L_Malate -> CO2 + L_Lactate | cytosol | 4.1.1.101 | COBRAProtein333 | -